Ortholog: inner membrane protein
KEGG ortholog K07038

[Functional classification]
- KEGG Orthology (KO) > Not Included in Pathway or Brite > Poorly characterized > General function prediction only

[Genes in model organisms]
- Escherichia coli K-12 MG1655: ybcI, ydjM
- Bacillus subtilis subsp. subtilis 168: yfhP, yvsG
- Pseudomonas aeruginosa PAO1: PA4962
- Synechocystis sp. PCC 6803: slr6006, slr6065

[Cross-references]
- COG: COG1988
